Polyphosphates
Homo sapiens, Comparative Toxicogenomics Database, MeSH D011122

Polyphosphates results in increased expression of protein:
- GPT, ICAM1, SELE, TNF, VCAM1 (PMID 27458080)

Polyphosphates results in increased secretion of protein:
- IL10, IL4 (PMID 27458080)
- IL6, TNF (PMID 26621502)

Polyphosphates results in increased expression of mRNA:
- ICAM1, SELE, VCAM1 (PMID 27458080)

Polyphosphates results in increased activity of protein:
- MAPK1, MAPK3 (PMID 27481191)
- RELA (PMID 27458080)

Polyphosphates results in increased phosphorylation of protein:
- MAPK1, MAPK3 (PMID 27458080)

Interactions in context:
- dabrafenib inhibits the reaction [Polyphosphates results in increased expression of GPT protein] (PMID 27458080)
- dabrafenib inhibits the reaction [Polyphosphates results in increased expression of ICAM1 mRNA] (PMID 27458080)
- dabrafenib inhibits the reaction [Polyphosphates results in increased expression of ICAM1 protein] (PMID 27458080)
- Diketopiperazines inhibits the reaction [Polyphosphates results in increased expression of ICAM1 mRNA] (PMID 27481191)
- Diketopiperazines inhibits the reaction [Polyphosphates results in increased expression of ICAM1 protein] (PMID 27481191)
- apigenin-6,8-di-C-glycopyranoside inhibits the reaction [Polyphosphates results in increased secretion of IL6 protein] (PMID 26621502)
- dabrafenib inhibits the reaction [Polyphosphates results in increased secretion of IL6 protein] (PMID 27458080)
- Diketopiperazines inhibits the reaction [Polyphosphates results in increased secretion of IL6 protein] (PMID 27481191)
- scolymoside inhibits the reaction [Polyphosphates results in increased secretion of IL6 protein] (PMID 26621502)
- Polyphosphates binds to and results in decreased activity of INPP5A protein (PMID 18574825)
- Polyphosphates inhibits the reaction [INPP5A protein results in increased metabolism of Inositol 1,4,5-Trisphosphate] (PMID 18574825)
- dabrafenib inhibits the reaction [Polyphosphates results in increased phosphorylation of MAPK1 protein] (PMID 27458080)
- Diketopiperazines inhibits the reaction [Polyphosphates results in increased activity of MAPK1 protein] (PMID 27481191)
- dabrafenib inhibits the reaction [Polyphosphates results in increased phosphorylation of MAPK3 protein] (PMID 27458080)
- Diketopiperazines inhibits the reaction [Polyphosphates results in increased activity of MAPK3 protein] (PMID 27481191)
- dabrafenib inhibits the reaction [Polyphosphates results in increased activity of RELA protein] (PMID 27458080)
- Diketopiperazines inhibits the reaction [Polyphosphates results in increased activity of RELA protein] (PMID 27481191)
- dabrafenib inhibits the reaction [Polyphosphates results in increased expression of SELE mRNA] (PMID 27458080)
- dabrafenib inhibits the reaction [Polyphosphates results in increased expression of SELE protein] (PMID 27458080)
- Diketopiperazines inhibits the reaction [Polyphosphates results in increased expression of SELE mRNA] (PMID 27481191)
- Diketopiperazines inhibits the reaction [Polyphosphates results in increased expression of SELE protein] (PMID 27481191)
- apigenin-6,8-di-C-glycopyranoside inhibits the reaction [Polyphosphates results in increased secretion of TNF protein] (PMID 26621502)
- dabrafenib inhibits the reaction [Polyphosphates results in increased expression of TNF protein] (PMID 27458080)
- Diketopiperazines inhibits the reaction [Polyphosphates results in increased expression of TNF protein] (PMID 27481191)
- scolymoside inhibits the reaction [Polyphosphates results in increased secretion of TNF protein] (PMID 26621502)
- dabrafenib inhibits the reaction [Polyphosphates results in increased expression of VCAM1 mRNA] (PMID 27458080)
- dabrafenib inhibits the reaction [Polyphosphates results in increased expression of VCAM1 protein] (PMID 27458080)
- Diketopiperazines inhibits the reaction [Polyphosphates results in increased expression of VCAM1 mRNA] (PMID 27481191)
- Diketopiperazines inhibits the reaction [Polyphosphates results in increased expression of VCAM1 protein] (PMID 27481191)

Effects on cell and tissue processes:
- Diketopiperazines inhibits the reaction [Polyphosphates affects actin cytoskeleton organization], in Human Umbilical Vein Endothelial Cells (PMID 27481191)
- Polyphosphates affects actin cytoskeleton organization, in Human Umbilical Vein Endothelial Cells (PMID 27481191)
- Diketopiperazines inhibits the reaction [Polyphosphates results in increased cell-cell adhesion], in Human Umbilical Vein Endothelial Cells (PMID 27481191)
- Polyphosphates results in increased cell-cell adhesion, in Human Umbilical Vein Endothelial Cells (PMID 27481191)
- dabrafenib inhibits the reaction [Polyphosphates results in decreased cytoskeleton organization], in Human Umbilical Vein Endothelial Cells, Cells, Cultured (PMID 27458080)
- Polyphosphates results in decreased cytoskeleton organization, in Human Umbilical Vein Endothelial Cells, Cells, Cultured (PMID 27458080)
- dabrafenib inhibits the reaction [Polyphosphates results in increased inflammatory response], in Pulmonary Artery, Endothelial Cells (PMID 27458080)
- Polyphosphates results in increased inflammatory response, in Pulmonary Artery, Endothelial Cells (PMID 27458080)
- Diketopiperazines inhibits the reaction [Polyphosphates results in increased leukocyte chemotaxis], in Human Umbilical Vein Endothelial Cells (PMID 27481191)
- Polyphosphates results in increased leukocyte chemotaxis, in Human Umbilical Vein Endothelial Cells (PMID 27481191)
- apigenin-6,8-di-C-glycopyranoside inhibits the reaction [Polyphosphates results in increased positive regulation of leukocyte adhesion to vascular endothelial cell], in Human Umbilical Vein Endothelial Cells, Leukocytes (PMID 26621502)
- Polyphosphates results in increased positive regulation of leukocyte adhesion to vascular endothelial cell, in Human Umbilical Vein Endothelial Cells, Leukocytes (PMID 26621502)
- scolymoside inhibits the reaction [Polyphosphates results in increased positive regulation of leukocyte adhesion to vascular endothelial cell], in Human Umbilical Vein Endothelial Cells, Leukocytes (PMID 26621502)
- apigenin-6,8-di-C-glycopyranoside inhibits the reaction [Polyphosphates results in increased positive regulation of NIK/NF-kappaB signaling], in Human Umbilical Vein Endothelial Cells (PMID 26621502)
- Polyphosphates results in increased positive regulation of NIK/NF-kappaB signaling, in Human Umbilical Vein Endothelial Cells (PMID 26621502)
- scolymoside inhibits the reaction [Polyphosphates results in increased positive regulation of NIK/NF-kappaB signaling], in Human Umbilical Vein Endothelial Cells (PMID 26621502)
- dabrafenib inhibits the reaction [Polyphosphates affects regulation of membrane permeability], in Human Umbilical Vein Endothelial Cells, Cells, Cultured (PMID 27458080)
- Diketopiperazines inhibits the reaction [Polyphosphates affects regulation of membrane permeability], in Human Umbilical Vein Endothelial Cells (PMID 27481191)
- Polyphosphates affects regulation of membrane permeability, in Human Umbilical Vein Endothelial Cells (PMID 27481191)
- Polyphosphates affects regulation of membrane permeability, in Human Umbilical Vein Endothelial Cells, Cells, Cultured (PMID 27458080)
